Curated chemical-gene interactions, Comparative Toxicogenomics Database
Organism: Mus musculus

Effects on cell and tissue processes:
- the compound results in decreased membrane lipid catabolic process, in Embryo, Mammalian, Fibroblasts, Cell Line (PMID 1934296)

Compound: alpha-carotene (MeSH C041635)
